A compound

Properties:
Formula: C31H32N4O3
Exact mass: 508.2474
Mol weight: 508.61

Pathways:
Angiotensin receptor and endothelin receptor antagonists (map07229)

Name of this compound: PD 123319
KEGG compound C15553

Cross-references:
CAS: 130663-39-7
PubChem: 17396545
ChEBI: 61014
NIKKAJI: J449.507A
